MNXR156579: Lipopolysaccharide with a very long O-antigenconsisting of 15 repeat unitsgroup O:7 export

Reaction: Periplasmic lipopolysaccharide group O:7 with a very long O antigen polysaccharide (MNXM1092199) [side 1] = Periplasmic lipopolysaccharide group O:7 with a very long O antigen polysaccharide (MNXM1092199) [side 2]
Mass and charge balanced. Transport between compartments.
Compounds:
- Periplasmic lipopolysaccharide group O:7 with a very long O antigen polysaccharide (MNXM1092199; biggM:LPS7_VL)

The same reaction in each source database:
- BiGG EX_LPS7_VL_e (Lipopolysaccharide with a very long O-antigenconsisting of 15 repeat unitsgroup O:7 export): Periplasmic lipopolysaccharide group O:7 with a very long O antigen polysaccharide [model boundary] = Periplasmic lipopolysaccharide group O:7 with a very long O antigen polysaccharide [extracellular]
- BiGG LPS7TVL (Lipopolysaccharide with very long O-antigen consisting of 100 repeat units group O:7 lpt translocase via ATP binding cassette): Periplasmic lipopolysaccharide group O:7 with a very long O antigen polysaccharide [extracellular] = Periplasmic lipopolysaccharide group O:7 with a very long O antigen polysaccharide [periplasm]
